tyrosyl-tRNA synthetase (Tyrosyl-tRNA synthetase, tyrS, UniProt P0AGJ9)

Organism: Escherichia coli K-12
EC: 6.1.1.1

Function
Involved in nucleotide binding. Catalyzes the attachment of tyrosine to tRNA(Tyr) in a two-step reaction:tyrosine is first activated by ATP to form Tyr- AMP and then transferred to the acceptor end of tRNA(Tyr).

Reactions catalysed
L-Tyrosine + Adenosine triphosphate + Hydrogen Ion + tRNA(Tyr) => Adenosine monophosphate + Pyrophosphate + L-Tyrosyl-tRNA(Tyr)